# SPX
Type: protein
Organism: Homo sapiens
Identifier: Q9BT56
Protein name: Spexin

Targets:
- SPX up-regulates the activity of GALR2 by binding. PMID 24517231
- SPX up-regulates the activity of GALR3 by binding. PMID 24517231